Cycloheximide
Sus scrofa, Comparative Toxicogenomics Database, MeSH D003513

Cycloheximide results in decreased expression of protein:
- CLIC5, LRP2 (PMID 20576581)

Interactions in context:
- Cycloheximide inhibits the reaction [Cadmium Chloride results in increased expression of ATF4 protein] (PMID 16759985)
- Cycloheximide inhibits the reaction [Cadmium results in increased expression of ATF4 protein] (PMID 16759985)
- Cycloheximide promotes the reaction [Cadmium Chloride results in decreased expression of CLIC5 protein] (PMID 20576581)
- Cycloheximide inhibits the reaction [Cadmium Chloride results in increased expression of HSPA5 protein] (PMID 16759985)
- Cycloheximide inhibits the reaction [Cadmium results in increased expression of HSPA5 protein] (PMID 16759985)
- Cycloheximide promotes the reaction [Cadmium Chloride results in decreased expression of LRP2 protein] (PMID 20576581)
